Regulatory module: Module M30: transmembrane transport
Species: Corynebacterium glutamicum ATCC 13032
Database: Abasy Atlas
Enriched processes: transmembrane transport (GO:0055085, q = 2.0e-02)
Method: natural decomposition of the regulatory network into locally independent modules

Genes:
- cg0454
- cg0455: major facilitator superfamily permease
- cg0456: major facilitator superfamily permease
